ginsenoside Rb1 beta-glucosidase
Rhea reaction RHEA:38335

Enzyme classification: EC 3.2.1.192, ginsenoside Rb1 beta-glucosidase
Equation: (20S)-ginsenoside Rb1 + 2 H2O = (20S)-ginsenoside Rg3 + 2 D-glucose
Left side:
- (20S)-ginsenoside Rb1 [ginsenoside Rb1]: CHEBI:67989; formula C54H92O23, charge 0; SMILES CC(C)=CCC[C@](C)(O[C@@H]1O[C@H](CO[C@@H]2O[C@H](CO)[C@@H](O)[C@H](O)[C@H]2O)[C@@H](O)[C@H](O)[C@H]1O)[C@H]1CC[C@]2(C)[C@@H]1[C@H](O)C[C@@H]1[C@@]3(C)CC[C@H](O[C@@H]4O[C@H](CO)[C@@H](O)[C@H](O)[C@H]4O[C@@H]4O[C@H](CO)[C@@H](O)[C@H](O)[C@H]4O)C(C)(C)[C@@H]3CC[C@]12C
- 2 x H2O [water]: CHEBI:15377; formula H2O, charge 0; SMILES O
Right side:
- (20S)-ginsenoside Rg3: CHEBI:67991; formula C42H72O13, charge 0; SMILES CC(C)=CCC[C@](C)(O)[C@H]1CC[C@]2(C)[C@@H]1[C@H](O)C[C@@H]1[C@@]3(C)CC[C@H](O[C@@H]4O[C@H](CO)[C@@H](O)[C@H](O)[C@H]4O[C@@H]4O[C@H](CO)[C@@H](O)[C@H](O)[C@H]4O)C(C)(C)[C@@H]3CC[C@]12C
- 2 x D-glucose [D-glucopyranose]: CHEBI:4167; formula C6H12O6, charge 0; SMILES OC[C@H]1OC(O)[C@H](O)[C@@H](O)[C@@H]1O
Reaction SMILES (left to right): [H][C@]12C[C@@H](O)[C@]3([H])[C@@]([H])([C@](C)(CCC=C(C)C)O[C@@H]4O[C@H](CO[C@@H]5O[C@H](CO)[C@@H](O)[C@H](O)[C@H]5O)[C@@H](O)[C@H](O)[C@H]4O)CC[C@@]3(C)[C@]1(C)CC[C@@]1([H])C(C)(C)[C@@H](O[C@@H]3O[C@H](CO)[C@@H](O)[C@H](O)[C@H]3O[C@@H]3O[C@H](CO)[C@@H](O)[C@H](O)[C@H]3O)CC[C@]21C.[H]O[H].[H]O[H]>>[H][C@]12C[C@@H](O)[C@]3([H])[C@@]([H])([C@@](C)(O)CCC=C(C)C)CC[C@@]3(C)[C@]1(C)CC[C@@]1([H])C(C)(C)[C@@H](O[C@@H]3O[C@H](CO)[C@@H](O)[C@H](O)[C@H]3O[C@@H]3O[C@H](CO)[C@@H](O)[C@H](O)[C@H]3O)CC[C@]21C.OC[C@H]1OC(O)[C@H](O)[C@@H](O)[C@@H]1O.OC[C@H]1OC(O)[C@H](O)[C@@H](O)[C@@H]1O
Status: approved, chemically balanced.
Cross-references: MetaCyc RXN-14630
Comment: Multi-step reaction: RHEA:38339 and RHEA:38343

Literature: PMID:18256474
